Survivin homodimer complex
Organism: Mus musculus
Complex Portal accession: CPX-113
Also called: Baculoviral IAP repeat-containing protein 5 complex
Assembly: Homodimer

An anti-apoptotic pre-assembly complex that provides one protomer to the chromosomal passenger complex (CPC). Survivin cycles through alternating monomer-dimer states that are capably of diverse functions.

Properties: Forms a bow tie-shaped dimer in solution. Dimer interface 532 A^2. Each monomer has a long C-terminal helix.

Gene Ontology: survivin homodimer complex (GO:1990713); negative regulation of apoptotic process (GO:0043066); zinc ion binding (GO:0008270)

Components:
1. Birc5 (Baculoviral IAP repeat-containing protein 5, UniProt O70201), 2 copies

PDB structures: 1m4m
Evidence: biological system reconstruction evidence based on orthology evidence used in manual assertion (ECO:0005544)